Curated chemical-gene interactions, Comparative Toxicogenomics Database
Organism: Bos taurus

The compound results in increased expression of mRNA:
- MMP1 (PMID 19407340)
- SCN9A (PMID 19486905)

The compound results in increased expression of protein:
- MMP1 (PMID 19407340)
- SCN9A (PMID 19486905)

The compound affects the localization of protein:
- ARL13B (PMID 26499268)

The compound results in decreased activity of protein:
- GSK3B (PMID 19486905)

Interactions in context:
- [the compound results in decreased activity of GSK3B protein] which results in increased expression of SCN9A mRNA (PMID 19486905)
- TP53 protein promotes the reaction [the compound results in increased expression of MMP1 mRNA] (PMID 19407340)
- [the compound results in increased expression of SCN9A protein] which results in increased secretion of Catecholamines (PMID 19486905)
- [the compound results in increased expression of SCN9A protein] which results in increased uptake of Calcium (PMID 19486905)
- [the compound results in increased expression of SCN9A protein] which results in increased uptake of Sodium (PMID 19486905)

Compound: Lithium Chloride (MeSH D018021)
